Zinc and zinc transporters are involved in FcERΙ-mediated mast cell activation
Role of Zinc Signaling in the Regulation of Mast Cell-, Basophil-, and T Cell-Mediated Allergic Responses. Keigo Nishida, et al. J Immunol Res. 2018;2018:5749120. PMC6286780, Figure 1

Zinc and zinc transporters are involved in FcεRΙ-mediated mast cell activation. Zinc is required in multiple steps of FcεRΙ-induced mast cell activation, including degranulation and cytokine production. Zinc levels depend on FcεRΙ-induced granule translocation, regulated by a Fyn/Gab2/RhoA-mediated signaling pathway. Zinc and ZNT5 are also required for PKC's translocation to the plasma membrane and NF-κB's subsequent nuclear translocation, leading to the production of cytokines such as IL-6 and TNFα. IgE: immunoglobulin E; FcεRΙ: high-affinity receptor for IgE; Gab2: Grb2-associated binding 2; Zn: zinc; ZNT5: Zn transporter 5; ER: endoplasmic reticulum; PKC: protein kinase C; DAG: diacylglycerol; IP3: inositol-1,4,5-triphosphate; IKK: inhibitor of kappa B kinase; IκB: inhibitor of kappa B; NF-κB: nuclear factor-kappa B.

Automatic matches of the figure's words to Homo sapiens gene names (unchecked): FYN, GAB2, RHOA
